Caption: TCA extracts were prepared from cells grown for 24 h in the presence of equimolar 13C-1- and 13C-2-glucose. ● denotes 12C while , represent 13C derived from OxPPP and NOxPPP, respectively. Ox PPP and NOx PPP: oxidative and non-oxidative branches of the pentose phosphate pathway, respectively; Glc: glucose; F6P: fructose-6-phosphate; GAP: glyceraldehyde-3-phosphate; Pyr: pyruvate; Lac: lactate; R5P: ribose-5-phosphate; X5P: xylulose-5-phosphate; Sed7P: sedoheptulose-7-phosphate; NXP: nucleotides; TK: transketolase; TA: transaldolase
Paper: Probing the metabolic phenotype of breast cancer cells by multiple tracer Stable Isotope Resolved Metabolomics. Andrew N. Lane, et al. Metab Eng. ;43(Pt B):125-136. PMC5540847, F3
Pathway figure: Probing the metabolic phenotype of breast cancer cells by multiple tracer Stable Isotope Resolved Metabolomics
